New insights into regulatory cell death and acute pancreatitis
New insights into regulatory cell death and acute pancreatitis. Hongyao Li, et al. Heliyon. 2023 Jul;9(7):e18036. PMC10372241, F1

Apoptosis include extrinsic and intrinsic pathways. The first pathway needs to be initiated by activation of death receptors, such as TNF receptors or Fas receptors, and mediated by caspase-8, which is initiated by various microenvironmental perturbations. Intrinsic apoptosis is ignited by mitochondrial outer membrane permeabilization (MOMP) that leads to the release of the mitochondrial proteins (e.g., cytochrome C, somatic (CYCS), diablo IAP-bindingmitochondrial protein (DIABLO, also known as Smac), and HtrA serine peptidase 2 (HTRA2) and subsequent activation of initiator caspase CASP9 [,].

Automatic matches of the figure's words to Homo sapiens gene names (unchecked): FAS, FADD, BID, MCL1, BAX, XIAP, APAF1
